Ligand: Lamb3
Organism: Mus musculus
Protein name: Laminin subunit beta-3

Receptors in cell-cell communication lists:
1. Cd151 (CD151 antigen): listed by Cain 2020, LIANA mouse consensus, OmniPath ligrecextra, Skelly 2018; PMID 32196115
2. Itga3 (Integrin alpha-3): listed by Cain 2020, ConnectomeDB2025, OmniPath ligrecextra, Skelly 2018; inferred from the human pair; stimulation; PMID 16413178, 2032285, 32196115
3. Itga6 (Integrin alpha-6): listed by Cain 2020, ConnectomeDB2025, OmniPath ligrecextra, Skelly 2018; inferred from the human pair; stimulation; PMID 12123670, 16413178, 32196115, 8143784
4. Itgb1 (Integrin beta-1): listed by Cain 2020, ConnectomeDB2025, OmniPath ligrecextra, Skelly 2018; inferred from the human pair; stimulation; PMID 12123670, 16413178, 32196115
5. Col17a1 (Collagen alpha-1(XVII) chain): listed by Cain 2020, OmniPath ligrecextra, Skelly 2018; PMID 32196115
6. Dag1 (Dystroglycan 1): listed by CellChatDB v2, LIANA mouse consensus, OmniPath ligrecextra; LAMININ signalling; ecm-receptor; KEGG: mmu04512; stimulation
7. Itga2 (Integrin alpha-2): listed by Cain 2020, OmniPath ligrecextra, Skelly 2018; stimulation; PMID 32196115
8. Itgb4 (Integrin beta-4): listed by Cain 2020, ConnectomeDB2025, Skelly 2018; inferred from the human pair; PMID 16413178
9. Cd44 (CD44 antigen): listed by CellChatDB v2, LIANA mouse consensus; LAMININ signalling; ecm-receptor; KEGG: mmu04512
10. Itga2+Itgb1: listed by CellChatDB v2, LIANA mouse consensus; LAMININ signalling; ecm-receptor; KEGG: mmu04512
11. Itga3+Itgb1: listed by CellChatDB v2, LIANA mouse consensus; LAMININ signalling; ecm-receptor; KEGG: mmu04512
12. Itga6+Itgb1: listed by CellChatDB v2, LIANA mouse consensus; LAMININ signalling; ecm-receptor; KEGG: mmu04512
13. Itga6+Itgb4: listed by CellChatDB v2, LIANA mouse consensus; LAMININ signalling; ecm-receptor; KEGG: mmu04512
14. Itga7+Itgb1: listed by CellChatDB v2, LIANA mouse consensus; LAMININ signalling; ecm-receptor; KEGG: mmu04512
15. Itga9+Itgb1: listed by CellChatDB v2, LIANA mouse consensus; LAMININ signalling; ecm-receptor; KEGG: mmu04512
16. Itgav+Itgb8: listed by CellChatDB v2, LIANA mouse consensus; LAMININ signalling; ecm-receptor; KEGG: mmu04512
17. Sv2a (Synaptic vesicle glycoprotein 2A): listed by CellChatDB v2, OmniPath ligrecextra; LAMININ signalling; ecm-receptor; KEGG: mmu04512; stimulation
18. Sv2b (Synaptic vesicle glycoprotein 2B): listed by CellChatDB v2, OmniPath ligrecextra; LAMININ signalling; ecm-receptor; KEGG: mmu04512; stimulation
19. Sv2c (Synaptic vesicle glycoprotein 2C): listed by CellChatDB v2, OmniPath ligrecextra; LAMININ signalling; ecm-receptor; KEGG: mmu04512; stimulation
20. A2A864: listed by OmniPath ligrecextra; stimulation; PMID 32196115, 16413178, 8143784, 12867433
21. A2APM2: listed by OmniPath ligrecextra; stimulation
22. Itga1+Itgb1: listed by CellChatDB v2; LAMININ signalling; ecm-receptor; KEGG: mmu04512